Drug group: Human fibrinogen
KEGG drug group DG00167

[Class]
  Blood modifier agent
  DG02016  Hemostatics
  DG02014  Blood coagulation accelerant
  DG02013  Blood coagulation factor

[Members]
  C00393  Fibrinogen
  D08792  Freeze-dried human fibrinogen  <JP>

[Comment]
  ATC code: B02BB01
